Regulon: IscR regulon
Species: Sphingobium japonicum UT26S
Database: RegPrecise 3
Biological process: Iron-sulfur cluster biogenesis
Effector: Iron-sulfur cluster redox state
Regulator family: Rrf2
Regulator locus tag: SJA_C1-34000
Regulog: IscR - Sphingomonadales
Regulator type: Transcription factor
Regulation mode: activator (repressor)
Size: 9 genes in 1 operons
Method: comparative genomics reconstruction; positions are relative to the first gene's start codon

Regulated operons:
- iscR-sufB-ycjD-SJA_C1-33970-sufC-sufD-sufS-sufT-sufA. Site: CAATCGGATGGATTCGATCCGATTT at -51 (score 6.8). Genes: iscR (SJA_C1-34000): Iron-sulfur cluster regulator IscR; sufB (SJA_C1-33990): Iron-sulfur cluster assembly protein SufB; ycjD (SJA_C1-33980): Conserved hypothetical protein; SJA_C1-33970: Hypothetical protein; sufC (SJA_C1-33960): Iron-sulfur cluster assembly ATPase protein SufC; sufD (SJA_C1-33950): Iron-sulfur cluster assembly protein SufD; sufS (SJA_C1-33940): Cysteine desulfurases, SufS subfamily; sufT (SJA_C1-33930): Iron sulfur cluster assembly protein SufT; sufA (SJA_C1-33920): Iron binding protein SufA for iron-sulfur cluster assembly.
